Role of Calcineurin-dependent NFAT signaling in lymphocytes
Signed pathway graph from NCI-PID. Organism: Homo sapiens.
Genes (33): AKAP5, BAD, BAX, BCL2, BCL2L1, CABIN1, CALM1, CAMK4, CHP1, CSNK1A1, CSNK2A1, FKBP8, GSK3B, MAP3K1, MAP3K8, MAPK14, MAPK3, MAPK8, MAPK9, MEF2D, NFATC1, NFATC2, NFATC3, NR4A1, NRON, NUP214, PIM1, PRKACA, PRKCZ, RCAN1, RCAN2, RHOV, YWHAQ

- Ca2+ activates or gives rise to (+) NFATC2
- Ca2+ inhibits (-) NFATC2
- BAD is released or formed from 14-3-3 family/BAD/CaM/Ca2+/Calcineurin A alpha-beta B1
- 14-3-3 family is released or formed from 14-3-3 family/BAD/CaM/Ca2+/Calcineurin A alpha-beta B1
- MAPK8 activates or gives rise to (+) NFATC2
- PRKACA activates or gives rise to (+) NFATC2; NFATc
- YWHAQ activates or gives rise to (+) MEF2D; CABIN1/YWHAQ/CaM/Ca2+/CAMK IV
- Calcineurin A alpha-beta B1/BCL2 is a complex of BAX, BCL2, Calcineurin A alpha-beta B1
- Calcineurin A alpha-beta B1/BCL2 activates or gives rise to (+) FKBP38/BCL2; CaM/Ca2+/Calcineurin A alpha-beta B1
- BCL2/BAX is a complex of BAX, BCL2, Calcineurin A alpha-beta B1
- BCL2/BAX promotes (+) apoptosis (process)
- CABIN1/MEF2D suppresses (-) activation-induced cell death of T cells (process)
- Exportin 1/Ran/NUP214 activates or gives rise to (+) NFATC2; NFATc
- GSK3B activates or gives rise to (+) NFATC2; NFATc
- MAPK14 activates or gives rise to (+) NFATC2
- NRON inhibits (-) NFATc; NFAT1-c-4
- RCAN1 promotes (+) catabolic process (process)
- Calcineurin A alpha-beta B1/DSCR1 is a complex of RCAN1, Calcineurin A alpha-beta B1
- RCH1/ importin beta activates or gives rise to (+) NFATc; NFAT1-c-4
- Calcineurin A alpha-beta B1/AKAP79/PKA is a complex of PRKACA, AKAP79, Calcineurin A alpha-beta B1
- BAD/BCL-XL is a complex of BCL-XL, BAD
- BAD/BCL-XL promotes (+) apoptosis (process)
- CaM/Ca2+ is a complex of CALM1, Ca2+
- Calcineurin A alpha-beta B1/CHP1 is a complex of CHP, CaM/Ca2+, Calcineurin A alpha-beta B1
- CaM/Ca2+/CAMK IV is a complex of CAMK4, CaM/Ca2+
- CABIN1/MEF2D/CaM/Ca2+/CAMK IV is a complex of CaM/Ca2+/CAMK IV, CABIN1/MEF2D
- CABIN1/MEF2D/CaM/Ca2+/CAMK IV activates or gives rise to (+) MEF2D; CABIN1/YWHAQ/CaM/Ca2+/CAMK IV
- CSNK2A1 activates or gives rise to (+) NFATc
- Caspase 3 (tetramer) activates or gives rise to (+) NFAT1 (cleaved)
- DAG activates or gives rise to (+) NFATC2
- Calcineurin A alpha-beta B1/FKBP12/FK506 is a complex of Ca2+, FKBP12/FK506, Calcineurin A alpha-beta B1
- CaM/Ca2+/FKBP38 is a complex of CaM/Ca2+, FKBP8
- CaM/Ca2+/FKBP38 activates or gives rise to (+) FKBP38/BCL2; CaM/Ca2+/Calcineurin A alpha-beta B1
- FKBP38/BCL2 suppresses (-) apoptosis (process)
- MAP3K8 activates or gives rise to (+) NFATC2
- NFAT1-c-4-inactive1 activates or gives rise to (+) NFAT1-c-4-active
- NFAT1-c-4/YWHAQ is a complex of YWHAQ, NFAT1-c-4-inactive2
- PIM1 activates or gives rise to (+) NFATc
- PRKCZ activates or gives rise to (+) NFAT1-c-4-active
- Calcineurin A alpha-beta B1/DSCR1L1 is a complex of RCAN2, Calcineurin A alpha-beta B1
- Typical PKCs activates or gives rise to (+) CABIN1
- Calcineurin A alpha-beta B1/CABIN1 is a complex of CABIN1, Calcineurin A alpha-beta B1
- NFATC3 promotes (+) positive T cell selection (process)
- CaM/Ca2+/Calcineurin A alpha-beta B1 is a complex of 14-3-3 family/BAD/CaM/Ca2+/Calcineurin A alpha-beta B1, CHP, CaM/Ca2+, Calcineurin A alpha-beta B1, MAPK9, NFATC3, CaM/Ca2+/Calcineurin A alpha-beta B1, MAPK8, NFATc
- CaM/Ca2+/Calcineurin A alpha-beta B1 activates or gives rise to (+) NFAT1-c-4-active; NFATC2; NFATc; NFATC3
- JNK2/NFAT4 is a complex of MAPK9, CaM/Ca2+/Calcineurin A alpha-beta B1, NFATC3
- NFATc/ERK1 is a complex of MAPK3, NFATc
- NFATc/p38 alpha is a complex of MAPK14, NFATc
- NFATc/JNK1 is a complex of CaM/Ca2+/Calcineurin A alpha-beta B1, MAPK8, NFATc
- CSNK1A1 is released or formed from NFAT1/CK1 alpha
- CSNK1A1 activates or gives rise to (+) NFATC2
- NFAT4/CK1 alpha is a complex of Ca2+, MEKK1, CSNK1A1, NFATC3
- NFATC2 is released or formed from CaM/Ca2+/Calcineurin A alpha-beta B1, NFAT1/CK1 alpha
- NFATC2 activates or gives rise to (+) NFAT1 (cleaved)
- NFAT1/CK1 alpha is a complex of CSNK1A1, NFATC2
- MEF2D/NFAT1/Cbp/p300 is a complex of CABIN1, Cbp/p300, NFATC2, MEF2D
- MEF2D/NFAT1/Cbp/p300 activates transcription of (+) NR4A1
- CABIN1/Cbp/p300 is a complex of CABIN1, Cbp/p300, NFATC2, MEF2D